Caption: The Three Major Biosynthetic Pathways Active in Lupulin Glands.Enzyme names are shown in blue. Each enzyme is annotated with the number of corresponding ESTs shown in parentheses. Dashed arrows indicate the role of DMAPP for prenylation in the bitter acid and xanthohumol pathways.(A) The terpenoid pathway in hop lupulin glands. This pathway includes the MEP pathway for synthesis of IPP and DMAPP and also provides myrcene and humulene, the main terpenoids in hop lupulin glands. The mevalonate pathway is not shown because it appears to contribute little to the formation of lupulin gland terpenoids.(B) The bitter acid pathway in hop lupulin glands. The biosynthesis of humulone, the main α-acid found in hop trichomes, is shown. The nature of the aromatic prenylation and final oxidation steps are not known.(C) The xanthohumol pathway in hop lupulin glands. The aromatic prenyltransferase is not identified.
Paper: EST Analysis of Hop Glandular Trichomes Identifies an O-Methyltransferase That Catalyzes the Biosynthesis of Xanthohumol. Jana Nagel, et al. Plant Cell. 2008 Jan;20(1):186-200. PMC2254931, F2
Pathway figure: The Three Major Biosynthetic Pathways Active in Lupulin Glands.Enzyme names are shown in blue
